1-(5'-Phosphoribosyl)-5-amino-4-(N-succinocarboxamide)-imidazole
KEGG compound C04823
Also called: 1-(5'-Phosphoribosyl)-4-(N-succinocarboxamide)-5-aminoimidazole; 5'-Phosphoribosyl-4-(N-succinocarboxamide)-5-aminoimidazole; (S)-2-[5-Amino-1-(5-phospho-D-ribosyl)imidazole-4-carboxamido]succinate; SAICAR

[Properties]
- Formula: C13H19N4O12P
- Exact mass: 454.0737
- Mol weight: 454.28

[Reactions]
- 1-(5'-Phosphoribosyl)-5-amino-4-(N-succinocarboxamide)-imidazole <=> Fumarate + 1-(5'-Phosphoribosyl)-5-amino-4-imidazolecarboxamide (R04559, EC 4.3.2.2)
- ATP + 1-(5-Phospho-D-ribosyl)-5-amino-4-imidazolecarboxylate + L-Aspartate <=> ADP + Orthophosphate + 1-(5'-Phosphoribosyl)-5-amino-4-(N-succinocarboxamide)-imidazole (R04591, EC 6.3.2.6)

[Pathways]
- Purine metabolism (map00230)
- Metabolic pathways (map01100)
- Biosynthesis of secondary metabolites (map01110)

[Modules]
- De novo purine biosynthesis, PRPP + glutamine => IMP (M00048)

[Cross-references]
- CAS: 3031-95-6
- PubChem: 7384
- ChEBI: 18319
- PDB-CCD: OK8[PDBj]
- J-GLOBAL: J7.666J
